Olfr477 (MGI:MGI:3030311)
Organism: Mus musculus
Type: Gene Ontology causal activity model

Annotated activities:
- Or5p56 acts causally upstream of or within G protein-coupled receptor signaling pathway [sequence alignment: PMID 14611657]
- Or5p56 acts causally upstream of or within sensory perception of smell [sequence alignment: PMID 14611657]
- Or5p56 has olfactory receptor activity [sequence alignment: PMID 14611657]
Other statements:
- Or5p56 (located in membrane) [sequence alignment: PMID 14611657]